XB-ART-35973: Left-sided embryonic expression of the BCL-6 corepressor, BCOR, is required for vertebrate laterality determination
GO-CAM causal activity model. Organism: Xenopus tropicalis.

Activities:
1. activity of bcor [PMID 17517692]
   is causally upstream of or within camera-type eye development [PMID 17517692]

2. activity of bcor [PMID 17517692]
   is causally upstream of or within determination of digestive tract left/right asymmetry [PMID 17517692]

3. activity of bcor [PMID 17517692]
   is causally upstream of or within determination of heart left/right asymmetry [PMID 17517692]

Gene products: bcor